LINC01101 (Homo sapiens): relations recorded in Comparative Toxicogenomics Database

LINC01101 is affected by methylmercury chloride [PMID 28001369]; valproic acid [PMID 29154799].